Pathway figure: CD40 signalling pathway
Paper: Chromatin interactions reveal novel gene targets for drug repositioning in rheumatic diseases. Paul Martin, et al. Ann Rheum Dis. 2019 Aug;78(8):1127-1134. PMC6691931, Figure 3
Text mining of the figure suggests these Homo sapiens genes: CD40, STAT3, JAK3, TRAF1, TANK, TRAF5, TRAF2, TRAF6, TRAF3, MAPKAPK2, ATF1, LTA, ICAM1, FCER2

Caption: CD40 signalling pathway. Capture Hi-C-identified genes are outlined in red and existing drug targets are shaded in blue.
